SynGO synapse annotation of Rab5a
GO-CAM causal activity model. Organism: Rattus norvegicus.
Rationale: Fig.1: "Ultrastructural localization of endogenous Rab5 in CA1 neurons of rat hippocampus." - " Most synaptic Rab5 immunolabeling was found in the postsynaptic terminal (~75%; Figure 1A, arrows; Figure 1B, "POST"). Furthermore, we found that postsynaptic Rab5 labeling was predominantly located outside of the postsynaptic density (PSD) on lateral extrasynaptic membranes (Figure 1B, "Memb."), roughly 100-300 nm away from the edge of the PSD (Figure 1C). This localization fits well with "endocytic hotspots" previously described lateral to the PSD (Blanpied et al., 2002; Petralia et al., 2003; Racz et al., 2004)." Note: the imaging data by itself does not resolve the endocytic zone. The rest of the paper shows a role of Rab5 in AMPAR endocytosis and the localization lateral of the PSD is suggestive of the postsynaptic endocytic zone.. Experimental description: - "Ultrastructural localization of endogenous Rab5 in CA1 neurons of rat hippocampus."
Gene products: Rab5a

Annotated activities:
1. activity of Rab5a [PMID 15629704]
   occurs in: postsynaptic endocytic zone membrane (part of glutamatergic synapse (part of hippocampal formation)) [PMID 15629704]